CAL regulon
Arabidopsis thaliana, ATRM (Arabidopsis Transcriptional Regulatory Map)

Regulator gene: AT1G26310, K-box region and MADS-box transcription factor family protein

Activated targets (2):
- AP1 (AT1G69120), K-box region and MADS-box transcription factor family protein: PMID 7627548, 18694458
- LFY (AT5G61850), floral meristem identity control protein LEAFY (LFY): PMID 10648231, 18784751, 19482969, 18694458, 19482972, 14736918

Repressed targets (1):
- TFL1 (AT5G03840), PEBP (phosphatidylethanolamine-binding protein) family protein: PMID 10648231, 10021331, 15037730
